Drug: Prosultiamine (JAN/INN)
KEGG drug D03286
Also called: Alinamin (TN)

Properties
  Formula: C15H24N4O2S2
  Exact mass: 356.1341
  Mol weight: 356.51

Efficacy
  Supplement (vitamin B1)

Classification
  Therapeutic category of drugs in Japan > 3  Agents affecting metabolism > 31  Vitamins > 312  Vitamin B1 preparations > 3122  Vitamin B1 derivatives
  Risk category of Japanese OTC drugs > Third-class OTC drugs > Inorganic and organic chemicals > Prosultiamine

Comment
  Vitamin B1 derivative
  Therapeutic category: 3122
  Product: D03286<JP>

Cross-references
  CAS: 59-58-5
  PubChem: 47205827
  ChEBI: 230701
  LigandBox: D03286
  J-GLOBAL: J1.394C
